ZC3H13: innate immunity interactions
Curated in InnateDB. Organism: Homo sapiens.

SUZ12 physically associates with ZC3H13 (physical association). anti bait coimmunoprecipitation, epithelial cell, prostate gland, PMID 24457600